alpha-L-Rha-(1->4)-alpha-D-Glc-(1->3)-alpha-D-GalNAc-PP-Und (cpd47378) in ModelSEED biochemistry

formula C75H123NO21P2, charge -2, mass 1436.738; SMILES CC(=O)N[C@H]1[C@@H](OP(=O)([O-])OP(=O)([O-])OC/C=C(/C)CC/C=C(/C)CC/C=C(/C)CC/C=C(/C)CC/C=C(/C)CC/C=C(/C)CC/C=C(/C)CC/C=C(/C)CC/C=C(\C)CC/C=C(\C)CCC=C(C)C)O[C@H](CO)[C@H](O)[C@@H]1O[C@H]1O[C@H](CO)[C@@H](O[C@@H]2O[C@@H](C)[C@H](O)[C@@H](O)[C@H]2O)[C@H](O)[C@H]1O; InChIKey HAGLKIHFERIESA-YDVUDBDSSA-L

Synonyms: alpha-L-rhamnopyranosyl-(1->4)-alpha-D-glucopyranosyl-(1->3)-N-acetyl-alpha-D-galactosaminyl-diphospho-ditrans,octacis-undecaprenol

MetaCyc CPD-23929

Formed in:
- dTDP-rhamnose + alpha-D-Glc-(1->3)-alpha-D-GalNAc-PP-Und <=> H+ + dTDP + alpha-L-Rha-(1->4)-alpha-D-Glc-(1->3)-alpha-D-GalNAc-PP-Und (rxn57653)
Consumed in:
- dTDP-rhamnose + alpha-L-Rha-(1->4)-alpha-D-Glc-(1->3)-alpha-D-GalNAc-PP-Und <=> H+ + dTDP + alpha-L-Rha-(1->2)-alpha-L-Rha-(1->4)-alpha-D-Glc-(1->3)-alpha-D-GalNAc-PP-Und (rxn59429)